Hlx (H2.0-like homeobox)
Mus musculus, TRRUST v2

Content: regulatory links found by sentence-based text mining and checked by hand

Activated targets (2):
- Il12a (interleukin 12a): PMID 21419047
- Il12b (interleukin 12b): PMID 21419047
